Thiamine diphosphate biosynthesis in Coxiella burnetii (strain Dugway 5J108-111)

Class: Cofactor biosynthesis

Member: Phosphomethylpyrimidine synthase, gene thiC (CBUD_1749), UniProt A9KGN7, EC 4.1.99.17
  5-amino-1-(5-phospho-beta-D-ribosyl)imidazole + S-adenosyl-L-methionine = 4-amino-2-methyl-5-(phosphooxymethyl)pyrimidine + CO + 5'-deoxyadenosine + formate + L-methionine + 3 H(+) [RHEA:24840]
  Cofactors: [4Fe-4S] cluster
  Function: Catalyzes the synthesis of the hydroxymethylpyrimidine phosphate (HMP-P) moiety of thiamine from aminoimidazole ribotide (AIR) in a radical S-adenosyl-L-methionine (SAM)-dependent reaction.
  Evidence for the pathway: by sequence model
Member: Thiazole synthase, gene thiG (CBUD_1746), UniProt A9KGN4, EC 2.8.1.10
  [ThiS sulfur-carrier protein]-C-terminal-Gly-aminoethanethioate + 2-iminoacetate + 1-deoxy-D-xylulose 5-phosphate = [ThiS sulfur-carrier protein]-C-terminal Gly-Gly + 2-[(2R,5Z)-2-carboxy-4-methylthiazol-5(2H)-ylidene]ethyl phosphate + 2 H2O + H(+) [RHEA:26297]
  Location: Cytoplasm
  Function: Catalyzes the rearrangement of 1-deoxy-D-xylulose 5-phosphate (DXP) to produce the thiazole phosphate moiety of thiamine. Sulfur is provided by the thiocarboxylate moiety of the carrier protein ThiS. In vitro, sulfur can be provided by H(2)S.
  Evidence for the pathway: by sequence model
